Molecular composition of salivary exosomes
Emerging Salivary Exosome Nanodiagnostics for Early Oral Squamous Cell Carcinoma: Platforms, Biomarkers, and Future Perspectives. Lai-Xi Zhao, et al. Int J Nanomedicine. 2026;21(NA). PMC13012161, F3

Molecular composition of salivary exosomes. The ability of exosomes to modulate the immune response is attributed to the presence of molecules such as programmed cell death ligand 1 (PD-L1) and major histocompatibility complex II (MHC-II) on their surface. Proteins associated with the biogenesis of exosomes include tumor susceptibility gene 101 (TSG101), ALG-2-interacting protein X (ALIX), CD63, and Rab proteins. Proteins involved in cell signaling pathways, such as β-catenin, are also present in exosomes. In addition, exosomes contain heat shock proteins (HSPs) and metabolic enzymes. Notably, aquaporin-5 in salivary exosomes highlights the difference between exosomes secreted by salivary glands and those from other sources. Exosomal lipids mainly include cholesterol, sphingomyelin, phosphatidylcholine (PC), phosphatidylserine (PS), phosphatidylethanolamine (PE), phosphatidylglycerol (PG), phosphatidylinositol (PI), and phosphatidic acid (PA). The major nucleic acid components in salivary exosomes are DNA, RNA, microRNAs (miRNA), circular RNAs (circRNAs), and long non-coding RNAs (lncRNA)

Text mining of the figure suggests these Homo sapiens genes: TSG101, CD63, PC
